Met2 (MGI:MGI:96970)
GO-CAM causal activity model. Organism: Mus musculus.

Annotated activities:
- Met2 acts causally upstream of or within phospholipid metabolic process [direct assay: PMID 4052092]
- Met2 has phosphatidyl-N-methylethanolamine N-methyltransferase activity [direct assay: PMID 4052092]